C1b-C1x:O2b+*-*+C1y:C2b-C2x; C1b-C2b:*-*:C1b+C2c-C1b+C2c; C2b-C1y:*-C1x:C1b+C2c-C1x+C2c; C2b-C2x:*-*:C1b+C2c-C1x+C2y; C2c-C2y:*-*:C1a+C1b+C2b-C1a+C1x+C2x
KEGG reaction class RC02784 (atom-type changes at the reaction centre, the different atoms and the matched atoms)

Substrate-product pairs:
trans,trans-Farnesyl diphosphate / (E)-alpha-Bisabolene

Reactions:
trans,trans-Farnesyl diphosphate <=> (E)-alpha-Bisabolene + Diphosphate (R08370)
